Scheme of the O2-sensitive HIF–PHD–pVHL signaling pathway
Cellular adaptation to oxygen deficiency beyond the Nobel award. José López-Barneo, et al. Nat Commun. 2020;11:607. PMC6992614, Fig. 1

Scheme of the O2-sensitive HIF–PHD–pVHL signaling pathway. See text.

Text mining of the figure suggests these Homo sapiens genes: HIF1A, ARNT
